Determination of left/right symmetry enabled by foxc1a and foxc1b Drer
Organism: Danio rerio
Type: Gene Ontology causal activity model
Gene products: foxc1a, foxc1b

Activities:
1. activity of foxc1a [mutant phenotype: PMID 33530637]
   is causally upstream of or within determination of heart left/right asymmetry [mutant phenotype: PMID 33530637]

2. activity of foxc1b [mutant phenotype: PMID 33530637]
   is causally upstream of or within determination of heart left/right asymmetry [mutant phenotype: PMID 33530637]

3. activity of foxc1a [genetic interaction: PMID 33530637]
   is causally upstream of or within determination of liver left/right asymmetry [genetic interaction: PMID 33530637]

4. activity of foxc1b [genetic interaction: PMID 33530637]
   is causally upstream of or within determination of liver left/right asymmetry [genetic interaction: PMID 33530637]

5. activity of foxc1a [genetic interaction: PMID 33530637]
   is causally upstream of or within determination of pancreatic left/right asymmetry [genetic interaction: PMID 33530637]

6. activity of foxc1b [genetic interaction: PMID 33530637]
   is causally upstream of or within determination of pancreatic left/right asymmetry [genetic interaction: PMID 33530637]

7. activity of foxc1a [mutant phenotype: PMID 33530637]
   is causally upstream of or within determination of left/right symmetry [mutant phenotype: PMID 33530637]

8. activity of foxc1b [genetic interaction: PMID 33530637]
   is causally upstream of or within determination of left/right symmetry [genetic interaction: PMID 33530637]
Other statements:
- determination of heart left/right asymmetry
- determination of left/right symmetry
- foxc1a
- foxc1b
- molecular_function